Active Hexose Correlated Compound
Rattus norvegicus, Comparative Toxicogenomics Database, MeSH C499366

Active Hexose Correlated Compound results in increased secretion of protein:
- Ccl2, Cxcl1 (PMID 23194525)

Active Hexose Correlated Compound results in decreased stability of mRNA:
- Nos2 (PMID 17712145)

Interactions in context:
- [Active Hexose Correlated Compound results in decreased phosphorylation of AKT1 protein] inhibits the reaction [IL1B protein results in increased expression of IL1R1 protein] (PMID 22076046)
- Active Hexose Correlated Compound inhibits the reaction [Dexamethasone results in increased activity of CASP3 protein] (PMID 11137978)
- Active Hexose Correlated Compound inhibits the reaction [Trinitrobenzenesulfonic Acid results in increased expression of CCL2 mRNA] (PMID 17449585)
- MYD88 protein affects the reaction [Active Hexose Correlated Compound results in increased secretion of CCL2 protein] (PMID 23194525)
- TLR4 protein affects the reaction [Active Hexose Correlated Compound results in increased secretion of CCL2 protein] (PMID 23194525)
- MYD88 protein affects the reaction [Active Hexose Correlated Compound results in increased secretion of CXCL1 protein] (PMID 23194525)
- TLR4 protein affects the reaction [Active Hexose Correlated Compound results in increased secretion of CXCL1 protein] (PMID 23194525)
- Active Hexose Correlated Compound inhibits the reaction [IL1B protein results in increased abundance of Nitric Oxide] (PMID 24878381)
- Active Hexose Correlated Compound inhibits the reaction [IL1B protein results in increased expression of and results in increased stability of NOS2 mRNA] (PMID 22076046)
- Active Hexose Correlated Compound inhibits the reaction [IL1B protein results in increased expression of IL1R1] (PMID 24878381)
- Active Hexose Correlated Compound inhibits the reaction [IL1B protein results in increased expression of IL1R1 protein] (PMID 22076046)
- Active Hexose Correlated Compound inhibits the reaction [IL1B protein results in increased expression of NOS2 mRNA] (PMID 17712145, 24878381)
- Active Hexose Correlated Compound inhibits the reaction [IL1B protein results in increased expression of NOS2 protein] (PMID 22076046, 24878381)
- Active Hexose Correlated Compound inhibits the reaction [[IL1B protein results in increased expression of NOS2 protein] which results in increased abundance of Nitric Oxide] (PMID 17712145)
- Active Hexose Correlated Compound inhibits the reaction [Trinitrobenzenesulfonic Acid results in increased expression of IL1B mRNA] (PMID 17449585)
- Active Hexose Correlated Compound inhibits the reaction [Trinitrobenzenesulfonic Acid results in increased expression of IL1R1 mRNA] (PMID 17449585)
- Active Hexose Correlated Compound inhibits the reaction [Trinitrobenzenesulfonic Acid results in increased expression of MUC17 mRNA] (PMID 17449585)
- Active Hexose Correlated Compound inhibits the reaction [Trinitrobenzenesulfonic Acid results in increased expression of MUC2 mRNA] (PMID 17449585)
- Active Hexose Correlated Compound inhibits the reaction [Trinitrobenzenesulfonic Acid results in increased expression of MUC4 mRNA] (PMID 17449585)
- Active Hexose Correlated Compound inhibits the reaction [[ferric nitrilotriacetate results in increased abundance of Hydroxyl Radical] which results in increased activity of ODC1 protein] (PMID 14623030)
- Active Hexose Correlated Compound inhibits the reaction [Trinitrobenzenesulfonic Acid results in increased expression of TFF3 mRNA] (PMID 17449585)
- Active Hexose Correlated Compound inhibits the reaction [Trinitrobenzenesulfonic Acid results in increased expression of TNF mRNA] (PMID 17449585)
- Active Hexose Correlated Compound inhibits the reaction [Trinitrobenzenesulfonic Acid results in increased secretion of TNF protein] (PMID 17449585)

Effects on cell and tissue processes:
- Active Hexose Correlated Compound inhibits the reaction [Dexamethasone results in increased activation of cysteine-type endopeptidase activity involved in apoptotic process], in Thymus Gland (PMID 11137978)
- Active Hexose Correlated Compound inhibits the reaction [[ferric nitrilotriacetate results in increased abundance of Hydroxyl Radical] which results in increased membrane lipid catabolic process], in Serum (PMID 14623030)
- Active Hexose Correlated Compound inhibits the reaction [Dexamethasone results in increased positive regulation of apoptotic DNA fragmentation], in Thymus Gland (PMID 11137978)
- Active Hexose Correlated Compound results in increased positive regulation of cytokine production involved in inflammatory response, in Intestine, Small, Epithelial Cells, Cell Line (PMID 23194525)
- Active Hexose Correlated Compound inhibits the reaction [IL1B protein results in increased positive regulation of NIK/NF-kappaB signaling], in Hepatocytes (PMID 24878381)
